MNXR156684: Exchange of ArgAlaThr

Reaction: Arginyl-Alanyl-Threonine [side 1] = Arginyl-Alanyl-Threonine [side 2]
Mass and charge balanced. Transport between compartments.

The same reaction in each source database:
- BiGG EX_argalathr_e (Exchange of ArgAlaThr): Arginyl-Alanyl-Threonine [model boundary] = Arginyl-Alanyl-Threonine [extracellular]
